Amino-acid metabolism in Mus musculus (Mouse)

Class: Amino-acid metabolism

Member: Dehydrogenase/reductase SDR family member 6, gene Bdh2, UniProt Q8JZV9, EC 1.1.1.-, 1.1.1.30, 1.1.1.104
  4-oxo-L-proline + NADH + H(+) => cis-4-hydroxy-L-proline + NAD(+) [RHEA:13601]
  (R)-3-hydroxybutanoate + NAD(+) = acetoacetate + NADH + H(+) [RHEA:20521]
  Location: Cytoplasm
  Function: NAD(H)-dependent dehydrogenase/reductase with a preference for cyclic substrates (By similarity). Catalyzes stereoselective conversion of 4-oxo-L-proline to cis-4-hydroxy-L-proline, likely a detoxification mechanism for ketoprolines (By similarity). Mediates the formation of 2,5-dihydroxybenzoate (2,5-DHBA), a siderophore that chelates free cytoplasmic iron and associates with LCN2, thereby regulating iron transport and homeostasis while protecting cells against free radical-induced oxidative stress. The iron-siderophore complex is imported into mitochondria, providing an iron source for mitochondrial metabolic processes in particular heme synthesis (PubMed:20550936, PubMed:24777603, PubMed:24863067). May act as a 3-hydroxybutyrate dehydrogenase (By similarity).
  Function: (Microbial infection) May play a role in susceptibility to bacterial infection by providing an assimilable source of iron that is exploited by pathogenic bacteria. Host iron-siderophore complexes can be used by bacteria to promote their own growth and pathogenicity.
  Evidence for the pathway: by similarity
Member: N-fatty-acyl-amino acid synthase/hydrolase PM20D1, gene Pm20d1, UniProt Q8C165, EC 3.5.1.114, 3.5.1.14
  an N-acyl-L-amino acid + H2O <=> an L-alpha-amino acid + a carboxylate [RHEA:15565] PMID:27374330, PMID:29967167, PMID:32271712, PMID:32402239
  an N-acyl-aromatic L-alpha-amino acid + H2O <=> an aromatic L-alpha-amino acid + a carboxylate [RHEA:54184] PMID:27374330, PMID:29533650, PMID:29967167, PMID:32271712, PMID:32402239
  N-(5Z,8Z,11Z,14Z)-eicosatetraenoyl-glycine + H2O <=> (5Z,8Z,11Z,14Z)-eicosatetraenoate + glycine [RHEA:64108] PMID:29967167, PMID:32271712, PMID:32402239
  N-hexadecanoyl-L-phenylalanine + H2O => hexadecanoate + L-phenylalanine [RHEA:64124] PMID:32271712
  N-octadecanoyl-L-phenylalanine + H2O => octadecanoate + L-phenylalanine [RHEA:64128] PMID:32271712
  N-(4Z,7Z,10Z,13Z,16Z,19Z-docosahexaenoyl)-L-phenylalanine + H2O => (4Z,7Z,10Z,13Z,16Z,19Z)-docosahexaenoate + L-phenylalanine [RHEA:64132] PMID:32271712
  N-(9Z-octadecenoyl)-L-asparagine + H2O => L-asparagine + (9Z)-octadecenoate [RHEA:64136] PMID:32271712
  N-(9Z-octadecenoyl)glycine + H2O => (9Z)-octadecenoate + glycine [RHEA:51316] PMID:27374330, PMID:32271712
  N-(9Z-octadecenoyl)-L-lysine + H2O => L-lysine + (9Z)-octadecenoate [RHEA:64192] PMID:32271712
  N-(9Z-octadecenoyl)-L-methionine + H2O => (9Z)-octadecenoate + L-methionine [RHEA:64144] PMID:32271712
  N-(9Z-octadecenoyl)-L-serine + H2O => L-serine + (9Z)-octadecenoate [RHEA:51352] PMID:27374330, PMID:32271712
  N-(9Z-octadecenoyl)-L-tryptophan + H2O => L-tryptophan + (9Z)-octadecenoate [RHEA:64176] PMID:32271712
  N-(9Z-octadecenoyl)-L-tyrosine + H2O => L-tyrosine + (9Z)-octadecenoate [RHEA:64184] PMID:32271712
  N-(9Z-octadecenoyl)-L-glutamine + H2O => L-glutamine + (9Z)-octadecenoate [RHEA:51356] PMID:27374330, PMID:32271712
  N-(5Z,8Z,11Z,14Z-eicosatetraenoyl)-L-serine + H2O <=> (5Z,8Z,11Z,14Z)-eicosatetraenoate + L-serine [RHEA:64116] PMID:32271712
  (5Z,8Z,11Z,14Z)-eicosatetraenoate + L-phenylalanine <=> N-(5Z,8Z,11Z,14Z-eicosatetraenoyl)-L-phenylalanine + H2O [RHEA:51312] PMID:32271712
  N-(9Z-octadecenoyl)-L-leucine + H2O <=> L-leucine + (9Z)-octadecenoate [RHEA:51360] PMID:27374330
  L-phenylalanine + (9Z)-octadecenoate <=> N-(9Z-octadecenoyl)-L-phenylalanine + H2O [RHEA:51300] PMID:27374330, PMID:29533650, PMID:29967167, PMID:32402239
  Cofactors: Zn(2+)
  Regulation: Lipoproteins are powerful coactivators of PM20D1 activity in vitro and NAA biosynthesis in vivo.
  Location: Secreted
  Evidence for the pathway: experimental (PMID:27374330, PMID:29967167, PMID:32271712, PMID:32402239)
